Reaction class: C8x-C8y:*-C1d:C8y+N4x-C8y+N4x
KEGG reaction class RC03081 (atom-type changes at the reaction centre, the different atoms and the matched atoms)

Substrate-product pairs:
  Fumigaclavine A / Fumigaclavine C
  Brevianamide F / Deoxybrevianamide E

Reactions:
  Fumigaclavine A + Dimethylallyl diphosphate <=> Fumigaclavine C + Diphosphate (R10201)
  Dimethylallyl diphosphate + Brevianamide F <=> Diphosphate + Deoxybrevianamide E (R10456)

Pathways:
  Indole alkaloid biosynthesis (rn00901)
  Metabolic pathways (rn01100)
  Biosynthesis of secondary metabolites (rn01110)

Orthologs:
  fumigaclavine A dimethylallyltransferase [EC:2.5.1.100] (K14135)
